MIR4503 (Homo sapiens): relations recorded in Comparative Toxicogenomics Database

MIR4503 is affected by sodium arsenite [PMID 28972549].